Ligand: chlorpromazine
Type: synthetic organic, approved drug

Targets:
- 5-HT1A receptor [HTR1A] (antagonist; pKi 6.2; human; PMID 9760039)
- 5-HT2A receptor [HTR2A] (antagonist, inverse agonist; pKi 8.1; human; PMID 12629531)
- 5-HT2A receptor [Htr2a] (antagonist, inverse agonist; pKi 8.7; rat; PMID 9655845)
- 5-HT2C receptor [HTR2C] (antagonist; pKi 7.6-8.2; human; PMID 12629531, 10991983)
- 5-HT6 receptor [Htr6] (antagonist, inverse agonist; pKi 8.4; rat; PMID 7908055)
- 5-HT6 receptor [HTR6] (antagonist, inverse agonist; pKi 7.7-7.8; human; PMID 8522988, 15821958)
- 5-HT7 receptor [Htr7] (antagonist, inverse agonist; pKi 7.6; rat; PMID 7908055)
- 5-HT7 receptor [HTR7] (antagonist, inverse agonist; pKi 7.6; human; PMID 15821958)
- 5-HT7 receptor [Htr7] (antagonist, inverse agonist; pKi 5.3; mouse; PMID 8394987)
- α2A-adrenoceptor [ADRA2A] (antagonist; pKi 5.5-6.6; human; PMID 1353247, 7908642, 35224877)
- α2B-adrenoceptor [ADRA2B] (antagonist; pKi 6.6-8.3; human; PMID 1353247, 7908642, 35224877)
- α2C-adrenoceptor [ADRA2C] (antagonist; pKi 5.9-7.4; human; PMID 1353247, 7908642, 35224877)
- D1 receptor [DRD1] (antagonist; pKi 7.1; human; PMID 1826762)
- D2 receptor [DRD2] (antagonist; pKi 7.0-7.6; human; PMID 8301582, 1354163)
- D2 receptor [Drd2] (antagonist; pKi 7.5; rat; PMID 1975644)
- D3 receptor [Drd3] (antagonist; pKi 7.2; rat; PMID 1975644)
- D3 receptor [DRD3] (antagonist; pKi 7.2-7.5; human; PMID 8301582, 1354163)
- D4 receptor [DRD4] (antagonist; pKi 7.8; human; PMID 8102973)
- D5 receptor [DRD5] (antagonist; pKi 6.9; human; PMID 1826762)
- H1 receptor [HRH1] (antagonist; pKi 8.2; human; PMID 12629531)
- Maxi Cl- (activator, non-selective; human)
- TRPC5 [TRPC5] (channel blocker, non-selective; human)